# RELN
Organism: Homo sapiens
Identifier: P78509
Protein name: Reelin

Regulation collected from pathway and interaction resources:
- LRP8 (Low-density lipoprotein receptor-related protein 8) inhibits RELN [AlzPathway, BioGRID, CellPhoneDB, HINT, HPRD, Wang; PMID 16504486, 23951306, 28446613, 10571240, 12899622, 17548821, 21844191, 28123028, 12167620, 12670700]
- Signalling regulators without a cited paper, each inhibits RELN: LRPAP1 [Wang]
- DNMT1 (DNA (cytosine-5)-methyltransferase 1) represses transcription of RELN [ExTRI, GEREDB, SIGNOR, TRRUST, DoRothEA confidence D; PMID 15671176, 16113080, 19029285]
- TBR1 (T-box brain protein 1) induces transcription of RELN [Pavlidis2021, TRRUST, DoRothEA confidence D; PMID 10749215, 19165920]
- FOXG1 (Forkhead box protein G1) represses transcription of RELN [Pavlidis2021; PMID 30392794]
- FOXP2 (Forkhead box protein P2) induces transcription of RELN [SIGNOR; PMID 25232744]
- HDAC1 (Histone deacetylase 1) represses transcription of RELN [SIGNOR, TRRUST; PMID 19029285]
- KLF2 (Krueppel-like factor 2) induces transcription of RELN [ExTRI, SIGNOR, TFactS; PMID 21530336]
- MECP2 (Methyl-CpG-binding protein 2) represses transcription of RELN [SIGNOR, TRRUST, DoRothEA confidence D; PMID 19029285]
- ZBTB18 (Zinc finger and BTB domain-containing protein 18) represses transcription of RELN [Pavlidis2021; PMID 30392794]
- hsa-miR-128a targets the mRNA of RELN [miRTarBase; PMID 19713529]
- hsa-miR-138-5p targets the mRNA of RELN [miRTarBase; PMID 23438760]
- Binding partners, no direction known: RELN [BioGRID, HPRD; PMID 12135781]

Intercellular roles and location: adhesion, ecm, extracellular, intracellular, ligand, matrix adhesion, secreted